C1b-C8x:*-*:C1b+C5a-C8x+C8y; C1b-C8x:N1a+*-*+N5x:C1b-C8x; C5a-C8y:*-*:C1b+C8y+O5a-C8x+C8y+O1a; N1a-N5x:*-C8x:C8y-C8y
KEGG reaction class RC02713 (atom-type changes at the reaction centre, the different atoms and the matched atoms)

Substrate-product pairs:
3-Hydroxykynurenamine / 4,8-Dihydroxyquinoline
5-Hydroxykynurenamine / 4,6-Dihydroxyquinoline

Reactions:
3-Hydroxykynurenamine + Oxygen <=> 4,8-Dihydroxyquinoline + Ammonia + Hydrogen peroxide (R04907)
5-Hydroxykynurenamine + H2O + Oxygen <=> 4,6-Dihydroxyquinoline + Ammonia + Hydrogen peroxide + H2O (R04908)

Pathways:
Tryptophan metabolism (rn00380)
Metabolic pathways (rn01100)

Orthologs:
monoamine oxidase [EC:1.4.3.4] (K00274)
